SNR32 (SGD:S000007297)
GO-CAM causal activity model. Organism: Saccharomyces cerevisiae S288C.

Annotated activities:
- SNR32 acts in snoRNA guided rRNA pseudouridine synthesis [mutant phenotype: PMID 9160748]
- SNR32 has rRNA pseudouridylation guide activity [mutant phenotype: PMID 9160748]
Other statements:
- SNR32 (located in nucleolus) [curator inference: PMID 9160748]
- SNR32 (part of box H/ACA snoRNP complex) [physical interaction: PMID 15923376]